RAB30: pathway-derived functional interactions
Reactome functional interaction network. Organism: Homo sapiens.

- RAB30 is functionally linked, without direction, to [same complex, shared input] COG1, COG2, COG3, COG4, COG5, COG6, COG7, COG8.